rps14 (ZFIN:ZDB-GENE-030131-8631)
GO-CAM causal activity model. Organism: Danio rerio.

Annotated activities:
- rps14 acts causally upstream of or within chordate embryonic development [PMID 22734070]
- rps14 acts causally upstream of or within erythrocyte development [PMID 22734070]
- rps14 acts causally upstream of or within erythrocyte maturation [PMID 27216296]